Regulon: ScrR regulon
Organism: Bifidobacterium longum subsp. infantis ATCC 15697
Source: RegPrecise 3
Regulator type: Transcription factor
Size: 3 genes in 2 operons
Method: comparative genomics reconstruction; positions are relative to the first gene's start codon
Biological process: Sucrose utilization
Effector: Sucrose
Regulator family: LacI
Regulator locus tag: Blon_0127
Regulog: ScrR - Bifidobacteriaceae

Regulated operons:
- scrR. Site: CTGTCGAACAGGTTCGAGAG at -99 (score 5.9). Genes: scrR (Blon_0127): Sucrose operon repressor, LacI family.
- scrP-scrT1. Sites: GCATCAAACCGGTTCGACAC at -156 (score 6.4); ATATCAAACCGGTTCGATAC at -91 (score 6.7). Genes: scrP (Blon_0128): Sucrose phosphorylase (EC 2.4.1.7); scrT1 (Blon_0129): Sucrose permease, MFS family.
